# (+)-T-Muurolol
KEGG compound C20184
Also called: (+)-tau-Muurolol; (1R,4R,4aS,8aR)-1,6-Dimethyl-4-(propan-2-yl)-1,2,3,4,4a,7,8,8a-octahydronaphthalen-1-ol

Properties:
Formula: C15H26O
Exact mass: 222.1984
Mol weight: 222.37

Reactions:
trans,trans-Farnesyl diphosphate + H2O <=> (+)-T-Muurolol + Diphosphate (R09898, EC 4.2.3.98)

Cross-references:
PubChem: 163311927
